Curated chemical-gene interactions, Comparative Toxicogenomics Database
Organism: Bos taurus

Interactions in context:
- the compound inhibits the reaction [epibatidine binds to [CHRNA3 protein binds to CHRNB4 protein]] (PMID 12770692)

Compound: Hexamethonium (MeSH D018738)
